LBX2-AS1 (Homo sapiens): relations recorded in Comparative Toxicogenomics Database
Gene-to-gene relations here were derived automatically, often by joining two papers through a shared chemical. They need not mean that one gene acts on the other.

LBX2-AS1 controls expression of LBX2 [PMID 33656867]; TLX2 [PMID 33656867].
LBX2-AS1 is affected by benzo[a]pyrene [PMID 27901495, 32234424]; dicrotophos [PMID 28302478]; hydroxyl [PMID 33656867]; ozone [PMID 33656867]; quercetin [PMID 21632981].